MYO3A (myosin IIIA)
Homo sapiens, PhosphoSitePlus regulatory sites

Protein type: Actin-binding; EC 2.7.11.1; KINASE; Kinase, protein; Motor; Protein kinase, STE; Protein kinase, Ser/Thr (non-receptor)
UniProt: Q8NEV4

Modified sites with a known effect (3):
- T178 phosphorylation: VSAQLTStRHRRNTS | domain Pkinase | function: enzymatic activity, induced | PMID 24214986; 25402663
- T184 phosphorylation: STRHRRNtSVGTPFW | domain Pkinase | function: intracellular localization; enzymatic activity, induced | process: cytoskeletal reorganization | note: T184A enhances filopodia elongation whereas T184E reduces filopodia elongation. | PMID 24214986; 25402663
- T188 phosphorylation: RRNTSVGtPFWMAPE | domain Pkinase | function: intracellular localization; enzymatic activity, induced | PMID 25402663
